Huntington disease
Source: PANTHER, through Pathway Commons. Organism: Homo sapiens.
Genes (115): ACTA1, ACTA2, ACTB, ACTBL2, ACTC1, ACTG1, ACTG2, ACTR2, AKT1, AKT2, AKT3, AP2A1, AP2A2, ARF1, ARF3, ARF4, ARF5, ARF6, ARFIP2, ARL1, ARL4A, ARL4C, ARL4D, ARPC1A, ARPC1B, ARPC5, ARPC5L, CAPN1, CAPN10, CAPN11, CAPN12, CAPN2, CAPN3, CAPN5, CAPN6, CAPN7, CAPN9, CAPNS1, CAPNS2, CASP3, CASP8, CDC42, CLTB, CREBBP, CYFIP1, CYFIP2, DCTN1, DLG4, DNAH3, DNAH5, DNAH7, DNAH8, DNAI2, DNAL4, DYNC1H1, DYNC1I1, DYNC1I2, DYNC1LI1, DYNC1LI2, DYNC2H1, DYNLL1, DYNLL2, EP300, FOS, GAPDH, GAPDHS, GRIK1, GRIK2, GRIK3, GRIK4, GRIK5, GRIN1, GRIN2A, GRIN2B, GRIN2C, GRIN2D, GRIN3A, HAP1, HIP1, HIP1R, HTT, IFT57, JUN, KALRN, MAP2K4, MAP2K7, MAP3K10, MAPK9, OPTN, PACSIN1, RAB8A, RAC1, RAC2, RHOG, RHOJ, RHOQ, SH3GL3, SP1, SYNJ1, TAF4, TBP, TNFAIP8, TP53, TP63, TP73, TUBB, TUBB1, TUBB2A, TUBB2B, TUBB3, TUBB4A, TUBB4B, TUBB6, TUBB8, WASL
Small molecules (2): GTP(4-); calcium(2+)
Pathway Commons derived these pairs by rule from the database's reactions. Any PMIDs belong to those reactions, and may not test the pair.

Binary relations derived from the pathway's reactions:
calcium(2+) affects CAPN1, CAPN10, CAPN11, CAPN12, CAPN2, CAPN3, CAPN5, CAPN6, CAPN7, CAPN9, CAPNS1, CAPNS2, MAP3K10.
GTP(4-) affects ACTA1, ACTA2, ACTB, ACTBL2, ACTC1, ACTG1, ACTG2, ACTR2.
Each of ARF1, ARF3, ARF4, ARF5, ARF6, ARFIP2, ARL1, ARL4A, ARL4C, ARL4D, CAPN1, CAPN10, CAPN11, CAPN12, CAPN2, CAPN3, CAPN5, CAPN6, CAPN7, CAPN9, CAPNS1, CAPNS2, CASP3 changes the state of HTT.
Each of ARPC1A, ARPC1B, ARPC5, ARPC5L, CDC42, RAC1, RAC2, RHOG, RHOJ, RHOQ changes the state of ACTA1, ACTA2, ACTB, ACTBL2, ACTC1, ACTG1, ACTG2, ACTR2.
Each of DLG4, HAP1 changes the state of CDC42, RAC1, RAC2, RHOG, RHOJ, RHOQ.
Each of GRIK1, GRIK2, GRIK3, GRIK4, GRIK5, GRIN2A, GRIN2C, GRIN2D, GRIN3A changes the state of CAPN1, CAPN10, CAPN11, CAPN12, CAPN2, CAPN3, CAPN5, CAPN6, CAPN7, CAPN9, CAPNS1, CAPNS2, CDC42, MAP3K10, RAC1, RAC2, RHOG, RHOJ, RHOQ.
Each of GRIN1, GRIN2B changes the state of CAPN1, CAPN10, CAPN11, CAPN12, CAPN2, CAPN3, CAPN5, CAPN6, CAPN7, CAPN9, CAPNS1, CAPNS2, CDC42, MAP3K10, RAC2, RHOG, RHOJ, RHOQ; RAC1 [PMID 8990121, 9438848, 9799234, 10744696, 10818153, 11094073 and 10 more].
Each of HIP1, IFT57 changes the state of CASP8.
HTT changes the state of ACTA1, ACTA2, ACTB, ACTBL2, ACTC1, ACTG1, ACTG2, ACTR2, ARPC1A, ARPC1B, ARPC5, ARPC5L, CASP3, CDC42, CYFIP1, CYFIP2, RAC1, RAC2, RHOG, RHOJ, RHOQ, TP53, TP63, TP73, TUBB, TUBB1, TUBB2A, TUBB2B, TUBB3, TUBB4A, TUBB4B, TUBB6, TUBB8.
KALRN changes the state of CDC42, RAC2, RHOJ, RHOQ; RAC1 [PMID 7479768, 7721814, 7753201, 7980444, 8276860, 8297393 and 162 more]; RHOG [PMID 7476457, 9822605, 10523675, 10652265, 11704860, 11864571 and 11 more].
MAP2K4 changes the state of MAPK9 [PMID 7600581, 7600582, 7992057, 8878481, 9162092, 9305638 and 123 more].
MAP3K10 changes the state of MAP2K4, MAP2K7.
MAPK9 changes the state of JUN [PMID 1496019, 1922387, 7486667, 7600582, 7737130, 7744008 and 178 more].
Each of OPTN, RAB8A, TNFAIP8 changes the state of ACTA1, ACTA2, ACTB, ACTBL2, ACTC1, ACTG1, ACTG2, ACTR2, TUBB, TUBB1, TUBB2A, TUBB2B, TUBB3, TUBB4A, TUBB4B, TUBB6, TUBB8.
Each of PACSIN1, SYNJ1 changes the state of ARPC1A, ARPC1B, ARPC5, ARPC5L.
SH3GL3 changes the state of ARPC1A, ARPC1B, ARPC5 [PMID 7624799, 9113989, 9286278, 9514948, 9516481, 9830063 and 12 more]; ARPC5L.
WASL changes the state of ARPC1A, ARPC5L; ARPC1B, ARPC5 [PMID 10219243, 10995437, 11907268, 12181570, 14699061, 15048123 and 9 more].
AKT1 controls phosphorylation of HTT [PMID 12062094, 14725621, 15843398, 16452687, 16782707, 16964243 and 28 more].
Each of AKT2, AKT3 controls phosphorylation of HTT.
MAPK9 controls phosphorylation of JUN [PMID 1496019, 1922387, 7486667, 7600582, 7737130, 7744008 and 178 more]; MAP3K10.
Each of HTT, PACSIN1, SH3GL3, SYNJ1, WASL controls transport of ARPC1A, ARPC1B, ARPC5, ARPC5L.
Found in complexes with one another: DCTN1, DNAH3, HAP1, HTT, TUBB.
Found in complexes with one another: ACTA1, AP2A1, ARPC1A, CLTB, HIP1, HIP1R, HTT.
Found in complexes with one another: ACTA2, AP2A2, ARPC1B, CLTB, HIP1, HTT, IFT57.
Found in complexes with one another: DCTN1, DNAH5, HAP1, HTT, TUBB1.
Found in complexes with one another: DCTN1, DNAH7, HAP1, HTT, TUBB2A.
Found in complexes with one another: DCTN1, DNAH8, HAP1, HTT, TUBB2B.
Found in complexes with one another: DCTN1, DNAI2, HAP1, HTT, TUBB3.
Found in complexes with one another: DCTN1, DNAL4, HAP1, HTT, TUBB4A.
Found in complexes with one another: DCTN1, DYNC1H1, HAP1, HTT, TUBB4B [PMID 17403682].
Found in complexes with one another: DCTN1, DYNC1I1, HAP1, HTT, TUBB6 [PMID 17403682, 28883039].
Found in complexes with one another: DCTN1, DYNC1I2, HAP1, HTT, TUBB8.
Found in complexes with one another: ACTB, AP2A1, ARPC5, CLTB, HIP1, HIP1R, HTT.
Found in complexes with one another: ACTBL2, AP2A1, ARPC5L, CLTB, HIP1, HIP1R, HTT.
Found in complexes with one another: DLG4, GRIK1, GRIN1, HAP1, HTT, KALRN.
Found in complexes with one another: DCTN1, DYNC1LI1, HAP1, HTT, TUBB [PMID 17403682].
Found in complexes with one another: DCTN1, DYNC1LI2, HAP1, HTT, TUBB.
Found in complexes with one another: DCTN1, DYNC2H1, HAP1, HTT, TUBB.
Found in complexes with one another: DCTN1, DYNLL1, HAP1, HTT, TUBB [PMID 17403682].
Found in complexes with one another: DCTN1, DYNLL2, HAP1, HTT, TUBB.
Found in complexes with one another: ACTC1, AP2A1, ARPC1A, CLTB, HIP1, HIP1R, HTT.
Found in complexes with one another: ACTG1, AP2A1, ARPC1A, CLTB, HIP1, HIP1R, HTT.
Found in complexes with one another: ACTG2, AP2A1, ARPC1A, CLTB, HIP1, HIP1R, HTT.
Found in complexes with one another: ACTR2, AP2A1, ARPC1A, CLTB, HIP1, HIP1R, HTT [PMID 14681455, 26655834, 32661131].
Found in complexes with one another: DLG4, GRIK2, GRIN2A, HAP1, HTT, KALRN [PMID 9892651].
Found in complexes with one another: DLG4, GRIK3, GRIN2B, HAP1, HTT, KALRN.
Found in complexes with one another: DLG4, GRIK4, GRIN2C, HAP1, HTT, KALRN.
Found in complexes with one another: DLG4, GRIK5, GRIN2D, HAP1, HTT, KALRN.
Found in complexes with one another: DLG4, GRIK1, GRIN3A, HAP1, HTT, KALRN.
Found in complexes with one another: HTT, PACSIN1, SH3GL3, SYNJ1, WASL.
Found in complexes with one another: HTT, OPTN, RAB8A [PMID 11137014].
Found in complexes with one another: HTT, SP1, TAF4, TBP [PMID 2247058, 7729427, 8663456, 8858156, 8890175, 9603525 and 14 more].
Found in complexes with one another: HTT, RAB8A, TNFAIP8.
Found in complexes with one another: CREBBP, HTT.
Found in complexes with one another: EP300, HTT.
Found in complexes with one another: GAPDH, HTT.
Found in complexes with one another: GAPDHS, HTT.
Found in complexes with one another: ACTA2, AP2A1, ARPC1B, IFT57.
Found in complexes with one another: ACTA1, AP2A2, ARPC1A, HIP1R.
Found in complexes with one another: ACTB, AP2A2, ARPC5, IFT57.
Found in complexes with one another: ACTBL2, AP2A2, ARPC5L, IFT57.
Found in complexes with one another: ACTC1, AP2A2, ARPC1A, IFT57.
Found in complexes with one another: ACTG1, AP2A2, ARPC1B, IFT57.
Found in complexes with one another: ACTG2, AP2A2, ARPC1B, IFT57.
Found in complexes with one another: ACTR2, AP2A2, ARPC1B, IFT57 [PMID 9359840, 14681455, 26655834, 32661131].
Found in complexes with one another: ACTA2, ARPC1B, HIP1R.
Found in complexes with one another: ACTA1, ARPC1B, IFT57.
Found in complexes with one another: DNAH5, TUBB.
Found in complexes with one another: DNAH7, TUBB.
Found in complexes with one another: DNAH8, TUBB.
Found in complexes with one another: DNAI2, TUBB.
Found in complexes with one another: DNAL4, TUBB.
Found in complexes with one another: DYNC1H1, TUBB.
Found in complexes with one another: DYNC1I1, TUBB.
Found in complexes with one another: DYNC1I2, TUBB.
Found in complexes with one another: DNAH3, TUBB1.
Found in complexes with one another: DNAH7, TUBB1.
Found in complexes with one another: DNAH8, TUBB1.
Found in complexes with one another: DNAI2, TUBB1.
Found in complexes with one another: DNAL4, TUBB1.
Found in complexes with one another: DYNC1H1, TUBB1.
Found in complexes with one another: DYNC1I1, TUBB1.
Found in complexes with one another: DYNC1I2, TUBB1.
Found in complexes with one another: DYNC1LI1, TUBB1.
Found in complexes with one another: DYNC1LI2, TUBB1.
Found in complexes with one another: DYNC2H1, TUBB1.
Found in complexes with one another: DYNLL1, TUBB1.
Found in complexes with one another: DYNLL2, TUBB1.
Found in complexes with one another: DNAH3, TUBB2A.
Found in complexes with one another: DNAH5, TUBB2A.
Found in complexes with one another: DNAH8, TUBB2A.
Found in complexes with one another: DNAI2, TUBB2A.
Found in complexes with one another: DNAL4, TUBB2A.
Found in complexes with one another: DYNC1H1, TUBB2A.
Found in complexes with one another: DYNC1I1, TUBB2A.
Found in complexes with one another: DYNC1I2, TUBB2A.
Found in complexes with one another: DYNC1LI1, TUBB2A.
Found in complexes with one another: DYNC1LI2, TUBB2A.
Found in complexes with one another: DYNC2H1, TUBB2A.
Found in complexes with one another: DYNLL1, TUBB2A.
Found in complexes with one another: DYNLL2, TUBB2A.
Found in complexes with one another: DNAH3, TUBB2B.
Found in complexes with one another: DNAH5, TUBB2B.
Found in complexes with one another: DNAH7, TUBB2B.
Found in complexes with one another: DNAI2, TUBB2B.
Found in complexes with one another: DNAL4, TUBB2B.
Found in complexes with one another: DYNC1H1, TUBB2B.
Found in complexes with one another: DYNC1I1, TUBB2B.
Found in complexes with one another: DYNC1I2, TUBB2B.
Found in complexes with one another: DYNC1LI1, TUBB2B.
Found in complexes with one another: DYNC1LI2, TUBB2B.
Found in complexes with one another: DYNC2H1, TUBB2B.
Found in complexes with one another: DYNLL1, TUBB2B.
Found in complexes with one another: DYNLL2, TUBB2B.
Found in complexes with one another: DNAH3, TUBB3.
Found in complexes with one another: DNAH5, TUBB3.
Found in complexes with one another: DNAH7, TUBB3.
Found in complexes with one another: DNAH8, TUBB3.
Found in complexes with one another: DNAL4, TUBB3.
Found in complexes with one another: DYNC1H1, TUBB3.
Found in complexes with one another: DYNC1I1, TUBB3.
Found in complexes with one another: DYNC1I2, TUBB3.
Found in complexes with one another: DYNC1LI1, TUBB3.
Found in complexes with one another: DYNC1LI2, TUBB3.
Found in complexes with one another: DYNC2H1, TUBB3.
Found in complexes with one another: DYNLL1, TUBB3.
Found in complexes with one another: DYNLL2, TUBB3.
Found in complexes with one another: DNAH3, TUBB4A.
Found in complexes with one another: DNAH5, TUBB4A.
Found in complexes with one another: DNAH7, TUBB4A.
Found in complexes with one another: DNAH8, TUBB4A.
Found in complexes with one another: DNAI2, TUBB4A.
Found in complexes with one another: DYNC1H1, TUBB4A.
Found in complexes with one another: DYNC1I1, TUBB4A.
Found in complexes with one another: DYNC1I2, TUBB4A.
Found in complexes with one another: DYNC1LI1, TUBB4A.
Found in complexes with one another: DYNC1LI2, TUBB4A.
Found in complexes with one another: DYNC2H1, TUBB4A.
Found in complexes with one another: DYNLL1, TUBB4A.
Found in complexes with one another: DYNLL2, TUBB4A.
Found in complexes with one another: DNAH3, TUBB4B.
Found in complexes with one another: DNAH5, TUBB4B.
Found in complexes with one another: DNAH7, TUBB4B.
Found in complexes with one another: DNAH8, TUBB4B.
Found in complexes with one another: DNAI2, TUBB4B.
Found in complexes with one another: DNAL4, TUBB4B.
Found in complexes with one another: DYNC1I1, TUBB4B.
Found in complexes with one another: DYNC1I2, TUBB4B.
Found in complexes with one another: DYNC1LI1, TUBB4B.
Found in complexes with one another: DYNC1LI2, TUBB4B.
Found in complexes with one another: DYNC2H1, TUBB4B.
Found in complexes with one another: DYNLL1, TUBB4B.
Found in complexes with one another: DYNLL2, TUBB4B.
Found in complexes with one another: DNAH3, TUBB6.
Found in complexes with one another: DNAH5, TUBB6.
Found in complexes with one another: DNAH7, TUBB6.
Found in complexes with one another: DNAH8, TUBB6.
Found in complexes with one another: DNAI2, TUBB6.
Found in complexes with one another: DNAL4, TUBB6.
Found in complexes with one another: DYNC1H1, TUBB6.
Found in complexes with one another: DYNC1I2, TUBB6.
Found in complexes with one another: DYNC1LI1, TUBB6.
Found in complexes with one another: DYNC1LI2, TUBB6.
Found in complexes with one another: DYNC2H1, TUBB6.
Found in complexes with one another: DYNLL1, TUBB6.
Found in complexes with one another: DYNLL2, TUBB6.
Found in complexes with one another: DNAH3, TUBB8.
Found in complexes with one another: DNAH5, TUBB8.
Found in complexes with one another: DNAH7, TUBB8.
Found in complexes with one another: DNAH8, TUBB8.
Found in complexes with one another: DNAI2, TUBB8.
Found in complexes with one another: DNAL4, TUBB8.
Found in complexes with one another: DYNC1H1, TUBB8.
Found in complexes with one another: DYNC1I1, TUBB8.
Found in complexes with one another: DYNC1LI1, TUBB8.
Found in complexes with one another: DYNC1LI2, TUBB8.
Found in complexes with one another: DYNC2H1, TUBB8.
Found in complexes with one another: DYNLL1, TUBB8.
Found in complexes with one another: DYNLL2, TUBB8.
Found in complexes with one another: ACTA2, ARPC1A.
Found in complexes with one another: ACTB, ARPC1A.
Found in complexes with one another: ACTBL2, ARPC1A.
Found in complexes with one another: ACTB, ARPC1B.
Found in complexes with one another: ACTBL2, ARPC1B.
Found in complexes with one another: ACTC1, ARPC1B.
Found in complexes with one another: ACTA1, ARPC5.
Found in complexes with one another: ACTA2, ARPC5.
Found in complexes with one another: ACTBL2, ARPC5.
Found in complexes with one another: ACTC1, ARPC5.
Found in complexes with one another: ACTG1, ARPC5.
Found in complexes with one another: ACTG2, ARPC5.
Found in complexes with one another: ACTR2, ARPC5 [PMID 9359840, 14681455, 26655834, 32661131].
Found in complexes with one another: ACTA1, ARPC5L.
Found in complexes with one another: ACTA2, ARPC5L.
Found in complexes with one another: ACTB, ARPC5L.
Found in complexes with one another: ACTC1, ARPC5L.
Found in complexes with one another: ACTG1, ARPC5L.
Found in complexes with one another: ACTG2, ARPC5L.
Found in complexes with one another: ACTR2, ARPC5L [PMID 14681455, 26655834, 32661131].
Found in complexes with one another: GRIK1, GRIN2A.
Found in complexes with one another: GRIK1, GRIN2B.
Found in complexes with one another: GRIK1, GRIN2C.
Found in complexes with one another: GRIK1, GRIN2D.
Found in complexes with one another: GRIK2, GRIN1.
Found in complexes with one another: GRIK2, GRIN2B.
Found in complexes with one another: GRIK2, GRIN2C.
Found in complexes with one another: GRIK2, GRIN2D.
Found in complexes with one another: GRIK2, GRIN3A.
Found in complexes with one another: GRIK3, GRIN1.
Found in complexes with one another: GRIK3, GRIN2A.
Found in complexes with one another: GRIK3, GRIN2C.
Found in complexes with one another: GRIK3, GRIN2D.
Found in complexes with one another: GRIK3, GRIN3A.
Found in complexes with one another: GRIK4, GRIN1.
Found in complexes with one another: GRIK4, GRIN2A.
Found in complexes with one another: GRIK4, GRIN2B.
Found in complexes with one another: GRIK4, GRIN2D.
Found in complexes with one another: GRIK4, GRIN3A.
Found in complexes with one another: GRIK5, GRIN1.
Found in complexes with one another: GRIK5, GRIN2A.
Found in complexes with one another: GRIK5, GRIN2B.
Found in complexes with one another: GRIK5, GRIN2C.
Found in complexes with one another: GRIK5, GRIN3A.
Found in complexes with one another: ARF1, ARFIP2 [PMID 26507660].
Found in complexes with one another: ARF3, ARFIP2.
Found in complexes with one another: ARF4, ARFIP2.
Found in complexes with one another: ARF5, ARFIP2.
Found in complexes with one another: ARF6, ARFIP2.
Found in complexes with one another: ARFIP2, ARL1 [PMID 26507660].
Found in complexes with one another: ARFIP2, ARL4A.
Found in complexes with one another: ARFIP2, ARL4C.
Found in complexes with one another: ARFIP2, ARL4D.
Found in complexes with one another: FOS, JUN [PMID 7816143, 8628277, 9334186, 9443941, 9510247, 9732876 and 8 more].